Organism: Homo sapiens
Source: CellChatDB v2

Ligand -> receptor pairs (+ joins subunits):
- GUCA2A -> GUCY2C (secreted signaling; PMID 22384056)
- GUCA2B -> GUCY2C (secreted signaling; PMID 22384056)

Ligand-side genes: GUCA2A (Guanylin); GUCA2B (Guanylate cyclase activator 2B)
Receptor genes: GUCY2C (Guanylyl cyclase C)

Signalling family: GUCA signalling